# Abacavir Action Pathway (New) (SMP0122811, PW124145)

Organism: Homo sapiens
Category: Metabolite Pathway / Drug Action

## Description
Abacavir is an oral antiviral drug used to treat HIV/AIDS. It is a nucleotide analog reverse transcriptase inhibitor that targets HIV infected cells in the body. When HIV infects a cell, the virus first binds and fuses with the cell, releasing its nucleocapsid containing its RNA and reverse transcriptase into the cytosol of the cell. The reverse transcriptase converts the viral RNA into viral DNA in the cytosol. The viral DNA goes to the nucleus through the nuclear pore complex where it undergoes the process of transcription. The new viral RNA formed from transcription is transported back to the cytosol through the nuclear pore complex and translation occurs to produce viral proteins. These viral proteins are assembled and new HIV viruses bud from the cell. Abacavir enters the cell via solute carrier family 22 member 1 and is converted into abacavir 5’-monophosphate by adenosine kinase. Adenosine deaminase-like protein then converts abacavir 5’-monophosphate into carbovir monophosphate. The carbovir monophosphate is metabolized to carbovir diphosphate via guanylate kinase. Finally, the catalyzation of carbovir diphosphate to carbovir triphosphate occurs. Carbovir triphosphate is an analog of deoxyguanosine-5'-triphosphate (dGTP). Carbovir triphosphate inhibits the activity of HIV-1 reverse transcriptase by competing with its substrate, dGTP and by incorporation into viral DNA. Carbovir triphosphate lacks the 3'-OH group which is needed to form the 5′ to 3′ phosphodiester linkage essential for DNA chain elongation, therefore, once carbovir triphosphate gets incorporated into DNA, this causes DNA chain termination, preventing the growth of viral DNA. Less viral proteins are therefore produced, and there is a reduction in new viruses being formed. Common side effects from taking abacavir include diarrhea, nausea, fatigue, headache, loss of appetite and hypersentitvity reactions (fever, skin rash, gastrointestinal and respiratory symptoms)

## Proteins
Solute carrier family 22 member 1 (SLC22A1, O15245); Guanylate kinase (GUK1, Q16774); Phosphoenolpyruvate carboxykinase, cytosolic [GTP] (PCK1, P35558); Nuclear pore complex protein Nup98-Nup96 (NUP98, P52948)

## Compounds and other labels in the diagram
Abacavir; Adenosine; Carbovir Triphosphate; diphosphate; Manganese; Protein; Reverse Transcriptase; Zinc (II) ion

## References
PMID 30725802, PMID 31643550, PMID 11388889, PMID 14697261, PMID 15499200, PMID 8647247, PMID 8663313, PMID 14702039, PMID 8490617, PMID 8325643, PMID 21726808